MNXR196988: reaction in the MetaNetX namespace

Reaction: (2Z,4E)-2-hydroxy-6-oxo-6-phenoxyhexa-2,4-dienoate + H(+) = diphenyl ether 2,3-diol + O2
Mass and charge balanced.

The same reaction in each source database:
- ModelSEED rxn45212: O2 + diphenyl ether 2,3-diol = H+ + (2Z,4E)-2-hydroxy-6-oxo-6-phenoxyhexa-2,4-dienoate
